# mitogen-activated protein kinase kinase 6
Class: enzyme
Family: STE7 family
Genes: human MAP2K6; mouse Map2k6; rat Map2k6

Ligands:
1. staurosporine (inhibitor, inhibition; pIC50 9.0; human; PMID 12166950)